PNPLA5 (Patatin-like phospholipase domain-containing protein 5, Q7Z6Z6), Homo sapiens

Lipid metabolism enzyme curated in SwissLipids (SLP:000001275). Curated reactions: 1.

- H2O + Triacylglycerol => H+ + Diacylglycerol + Fatty acids [RHEA:12045]